Pyrimidine metabolism (indirect) in Caenorhabditis elegans
Subsystem of Yilmaz2016 - Genome scale metabolic model - Caenorhabditis elegans (iCEL1273) (BioModels MODEL1604210000), a genome-scale metabolic model of Caenorhabditis elegans. It holds 1 reaction and 1 gene.

- D-3-Amino-isobutanoate + Pyruvate <=> 2-Methyl-3-oxopropanoate + L-Alanine in the mitochondria. (R)-3-Amino-2-methylpropanoate:pyruvate aminotransferase, encoded by T09B4.8.